RHEA:69592: inosine + CMP = cytidine + IMP

Left side:
- inosine: CHEBI:17596; formula C10H12N4O5, charge 0; SMILES OC[C@H]1O[C@@H](n2cnc3c(O)ncnc32)[C@H](O)[C@@H]1O
- CMP [cytidine 5'-monophosphate(2−)]: CHEBI:60377; formula C9H12N3O8P, charge -2; SMILES Nc1ccn([C@@H]2O[C@H](COP(=O)([O-])[O-])[C@@H](O)[C@H]2O)c(=O)n1
Right side:
- cytidine: CHEBI:17562; formula C9H13N3O5, charge 0; SMILES Nc1ccn([C@@H]2O[C@H](CO)[C@@H](O)[C@H]2O)c(=O)n1
- IMP [IMP(2−)]: CHEBI:58053; formula C10H11N4O8P, charge -2; SMILES O=c1[nH]cnc2c1ncn2[C@@H]1O[C@H](COP(=O)([O-])[O-])[C@@H](O)[C@H]1O
Reaction SMILES (left to right): OC[C@H]1O[C@@H](N2C=NC3=C(O)N=CN=C32)[C@H](O)[C@@H]1O.NC1=NC(=O)N([C@@H]2O[C@H](COP(=O)([O-])[O-])[C@@H](O)[C@H]2O)C=C1>>NC1=NC(=O)N([C@@H]2O[C@H](CO)[C@@H](O)[C@H]2O)C=C1.O=C1NC=NC2=C1N=CN2[C@@H]1O[C@H](COP(=O)([O-])[O-])[C@@H](O)[C@H]1O
Status: approved, chemically balanced.

Enzymes curated in Swiss-Prot (8 proteins, 8 organisms):
- Bos taurus (Bovine): NT5C2, Cytosolic purine 5'-nucleotidase (O46411; experimental; PMID:8031149, PMID:9371705)
- Homo sapiens (Human): NT5C2, Cytosolic purine 5'-nucleotidase (P49902; experimental; PMID:1659319, PMID:9371705)
- Gallus gallus (Chicken): NT5C2, Cytosolic purine 5'-nucleotidase (Q5ZIZ4; by similarity)
- Mus musculus (Mouse): Nt5c2, Cytosolic purine 5'-nucleotidase (Q3V1L4; by similarity)
- Pongo abelii (Sumatran orangutan) (Pongo pygmaeus abelii): NT5C2, Cytosolic purine 5'-nucleotidase (Q5RA22; by similarity)
- Rattus norvegicus (Rat): Nt5c2, Cytosolic purine 5'-nucleotidase (D3ZMY7; by similarity)
- Xenopus laevis (African clawed frog): nt5c2, Cytosolic purine 5'-nucleotidase (Q6DKB0; by similarity)
- Xenopus tropicalis (Western clawed frog) (Silurana tropicalis): nt5c2, Cytosolic purine 5'-nucleotidase (Q5EBF1; by similarity)

Literature: PMID:9371705, PMID:8031149, PMID:1659319
